A KEGG ortholog group

[Reactions catalysed]
  3'-Phosphoadenylyl sulfate + Quercetin 3-sulfate <=> Adenosine 3',5'-bisphosphate + Quercetin 3,4'-bissulfate (R02633)

[Pathways]
  Flavone and flavonol biosynthesis (map00944)

[Functional classification]
  Enzymes > 2. Transferases > 2.8  Transferring sulfur-containing groups > 2.8.2  Sulfotransferases > 2.8.2.27  quercetin-3-sulfate 4'-sulfotransferase

Name of this ortholog: flavonol 4'-sulfotransferase
KEGG ortholog K13271
EC: 2.8.2.27

[Cross-references]
  GO: 0047366

[References]
  Varin L et al. Molecular characterization of two plant flavonol sulfotransferases. Proc Natl Acad Sci U S A 89:1286-90 (1992) PMID:1741382
